Spro_3719 regulon
Enterobacter sp. 638, RegPrecise 3

Regulator family: GntR/MocR
Regulator locus tag: Ent638_0497
Regulog: Spro_3719 - Enterobacteriales
Regulator type: Transcription factor
Size: 1 genes in 1 operons
Method: comparative genomics reconstruction; positions are relative to the first gene's start codon

Regulated operons:
- PF02627. Site: TCATGTCCTACC-(12)-TTTTGTATCTTT-(2)-ACTATGTCATGA at -106 (score 12.2). Genes: PF02627 (Ent638_0498): Carboxymuconolactone decarboxylase.
